MNXR205910: reaction in the MetaNetX namespace

Reaction: Phosphatidylcholine (MNXM1564056) + cholesterol (MNXM726122) = cholesterol ester (MNXM1564118) + 1-[(8Z,11Z,14Z,17Z)-icosatetraenoyl]-sn-glycero-3-phosphocholine (MNXM60759)
Not balanced or not checked.
Compounds:
- Phosphatidylcholine (MNXM1564056; vmhM:pchol_hs), C10H18NO8P*2, charge 0, SMILES [*]C(=O)OCC(COP(=O)([O-])OCC[N+](C)(C)C)OC([*])=O
- cholesterol (MNXM726122; chebi:16113), C27H46O, charge 0, SMILES CC(C)CCC[C@@H](C)[C@H]1CC[C@H]2[C@@H]3CC=C4C[C@@H](O)CC[C@]4(C)[C@H]3CC[C@]12C
- cholesterol ester (MNXM1564118; vmhM:xolest2_hs), C28H45O2*, charge 0, SMILES [*]C(=O)O[C@H]1CC[C@@]2(C)C(=CC[C@H]3[C@@H]4CC[C@H]([C@H](C)CCCC(C)C)[C@@]4(C)CC[C@@H]32)C1
- 1-[(8Z,11Z,14Z,17Z)-icosatetraenoyl]-sn-glycero-3-phosphocholine (MNXM60759; chebi:86259), C28H50NO7P, charge 0, SMILES CC/C=C\C/C=C\C/C=C\C/C=C\CCCCCCC(=O)OC[C@@H](O)COP(=O)([O-])OCC[N+](C)(C)C

The same reaction in each source database:
- VMH LCAT34e: cholesterol + Phosphatidylcholine => cholesterol ester + 1-Eicosatetraenoylglycerophosphocholine (Delta 8, 11, 14, 17), Sn1-Lpc (20:4)
